Reaction: diphosphate (MNXM11) + MoaD Protein with bound AMP (MNXM148352) = MoaD Protein with carboxylate (MNXM148353) + ATP (MNXM3)
Not balanced or not checked.
Compounds:
- diphosphate (MNXM11; chebi:33019), HO7P2, charge -3, SMILES [H]OP(=O)([O-])OP(=O)([O-])[O-]
- MoaD Protein with bound AMP (MNXM148352; biggM:moadamp)
- MoaD Protein with carboxylate (MNXM148353; biggM:moadcoo)
- ATP (MNXM3; chebi:30616), C10H12N5O13P3, charge -4, SMILES NC1=NC=NC2=C1N=CN2[C@@H]1O[C@H](COP(=O)([O-])OP(=O)([O-])OP(=O)([O-])[O-])[C@@H](O)[C@H]1O

The same reaction in each source database:
- BiGG: MoaD Protein with bound AMP + Diphosphate = ATP C10H12N5O13P3 + H+ + MoaD Protein with carboxylate

Names: Molybdopterin synthase sulfurylase

Source identifiers: BiGG MPTSS
MetaNetX MNXR101736
